Organism: Escherichia coli O6:H1 (strain CFT073 / ATCC 700928 / UPEC)

Sub-pathway: GDP-L-fucose from GDP-alpha-D-mannose
Step 1 of 2: GDP-mannose 4,6-dehydratase, gene gmd (c2579), UniProt P0AC89, EC 4.2.1.47
  GDP-alpha-D-mannose = GDP-4-dehydro-alpha-D-rhamnose + H2O [RHEA:23820]
  Cofactors: NADP(+)

Pathway: GDP-L-fucose biosynthesis via de novo pathway (nucleotide-sugar biosynthesis) in Escherichia coli O6:H1 (strain CFT073 / ATCC 700928 / UPEC).
